5-phospho-alpha-D-ribose 1-diphosphate biosynthesis in Homo sapiens (Human)

Class: Metabolic intermediate biosynthesis

Sub-pathway: 5-phospho-alpha-D-ribose 1-diphosphate from D-ribose 5-phosphate (route I)
Step 1 of 1: Ribose-phosphate pyrophosphokinase 1, gene PRPS1, UniProt P60891, EC 2.7.6.1
  D-ribose 5-phosphate + ATP => 5-phospho-alpha-D-ribose 1-diphosphate + AMP + H(+) [RHEA:15609] PMID:16939420, PMID:17701900, PMID:7593598
  Cofactors: Mg(2+)
  Regulation: Activated by magnesium and inorganic phosphate. Inhibited by ADP and GDP (PubMed:7593598).
  Function: Catalyzes the synthesis of phosphoribosylpyrophosphate (PRPP) that is essential for nucleotide synthesis.
  Evidence for the pathway: experimental (PMID:16939420, PMID:17701900)
Step 1 of 1: Ribose-phosphate pyrophosphokinase 3, gene PRPS1L1, UniProt P21108, EC 2.7.6.1
  D-ribose 5-phosphate + ATP => 5-phospho-alpha-D-ribose 1-diphosphate + AMP + H(+) [RHEA:15609]
  Cofactors: Mg(2+)
  Regulation: Activated by magnesium and inorganic phosphate.
  Evidence for the pathway: by similarity
Step 1 of 1: Ribose-phosphate pyrophosphokinase 2, gene PRPS2, UniProt P11908, EC 2.7.6.1
  D-ribose 5-phosphate + ATP => 5-phospho-alpha-D-ribose 1-diphosphate + AMP + H(+) [RHEA:15609] PMID:37248548, PMID:40295500, PMID:8387514
  Cofactors: Mg(2+)
  Regulation: Activated by magnesium (PubMed:8387514). Activated by inorganic phosphate (Pi) that binds D-ribose 5-phosphate binding site (PubMed:37248548, PubMed:8387514). Inhibited by GDP (PubMed:8387514). Feedback inhibition by purine nucleotides is less sensitive than inhibition by 2,3-diphosphoglycerate (PubMed:8387514). ADP can regulate enzyme activity through competitive inhibition and allosteric inhibition by affecting the conformation of regulatory flexible (RF) loop (PubMed:37248548). The ADP of allosteric site can interact with RF loop, leading to the regulation of ATP conformation in active site (PubMed:37248548). Competitive inhibition of ADP by binding to the ATP active site in the hexamer where also binds magnesium (PubMed:37248548). Thermal inactivation at 55 degrees Celsius (PubMed:8387514).
  Evidence for the pathway: experimental (PMID:37248548, PMID:40295500, PMID:8387514)
